diethyl maleate
Sus scrofa, Comparative Toxicogenomics Database, MeSH C014476

Diethyl maleate results in decreased activity of protein:
- PRDX2 (PMID 19208552)
